Regulon: yybP-ykoY regulon
Species: Pseudomonas entomophila L48
Database: RegPrecise 3
Regulator family: RF00080
Regulog: yybP-ykoY - Pseudomonadaceae
Regulator type: RNA regulatory element
Size: 1 genes in 1 operons
Method: comparative genomics reconstruction; positions are relative to the first gene's start codon

Regulated operons:
- COG2119. Element: CCGCTCCGTCCTAGG... at -208 (score 36.1). Genes: COG2119 (PSEEN0905): Probable transmembrane protein.
